Pathway figure: The WNT signaling network on cancer cell metabolism
Paper: WNT Signaling: an Emerging Mediator of Cancer Cell Metabolism?. Victoria Sherwood. Mol Cell Biol. 2015 Jan;35(1):2-10. PMC4295378, F3
Text mining of the figure suggests these Homo sapiens genes: GSK3B, APC, TSC2, TSC1, CTNNB1

Caption: Effects of the WNT signaling network on cancer cell metabolism. Active WNT signaling is linked to alterations in cancer cell metabolism. Transcriptional changes induced through WNT-mediated stabilization of β-catenin can reprogram cancer cell metabolism, largely by increasing aerobic glycolysis. The pathway can be inhibited by AMPK at the level of DVL activity. β-Catenin–TCF/LEF gene transcription can increase enzymes that promote glycolysis (for example, PDK1, which inhibits pyruvate flux through the TCA cycle) or can increase c-Myc expression. c-Myc induces the transcription of genes for glycolysis enzymes and proteins involved in glutamine catabolism (the latter is not shown). ROS production from the mitochondrial respiratory chain can alter β-catenin fidelity for TCF/LEF and promote binding to FOXO transcription factors. FOXO gene transcription activates genes that combat oxidative stress and therefore promote cell survival. Noncanonical WNT signaling can induce Akt-mTOR activity in cancer cells by a currently undefined mechanism. Stabilization of mTORC1 promotes aerobic glycolysis through a variety of mechanisms, including induction of HIF-1α-mediated transcription of the PKM2 gene (not shown). Cross talk between the WNT/β-catenin and WNT/Akt-mTOR pathways occurs where Akt can inhibit GSK3β, which otherwise, in conjunction with AMPK, could destabilize mTORC1 expression by promoting TSC1/2 activity. This again promotes aerobic glycolysis by stabilizing the expression of both mTORC1 and β-catenin. A question mark indicates that the precise molecular mechanism remains unknown. See the text for additional details.
